Pathway figure: Biochemicals production in Z. mobilis
Paper: Paradigm of engineering recalcitrant non-model microorganism with dominant metabolic pathway as a biorefinery chassis. Xiongying Yan, et al. Nat Commun. 2024;15(NA). PMC11608335, F6
Text mining of the figure suggests these Homo sapiens genes: WDTC1, ATP8A2, PAEP, PREP, PTPN22

Caption: 2-KIV 2-Ketoisovalerate, ED Entner-Doudoroff pathway, PEP phosphoenolpyruvate, PPP pentose phosphate pathway, TCA tricarboxylic acid cycle. Purple font represents substrate. Black font indicates the relevant products in this work
